A KEGG ortholog group

[Functional classification]
* KEGG Orthology (KO) > Not Included in Pathway or Brite > Poorly characterized > Function unknown

This ortholog is uncharacterized protein.
KEGG ortholog K09941

[Cross-references]
* COG: COG3310
